Pathway: tetrahydrofolate interconversion
Organism: Prochlorococcus marinus (strain AS9601)

Class: One-carbon metabolism

Member: Bifunctional protein FolD, gene folD (A9601_11741), UniProt A2BRP7, EC 1.5.1.5, 3.5.4.9
  (6R)-5,10-methylene-5,6,7,8-tetrahydrofolate + NADP(+) = (6R)-5,10-methenyltetrahydrofolate + NADPH [RHEA:22812]
  (6R)-5,10-methenyltetrahydrofolate + H2O = (6R)-10-formyltetrahydrofolate + H(+) [RHEA:23700]
  Evidence for the pathway: by sequence model
Member: Serine hydroxymethyltransferase, gene glyA (A9601_02801), UniProt A2BP57, EC 2.1.2.1
  (6R)-5,10-methylene-5,6,7,8-tetrahydrofolate + glycine + H2O = (6S)-5,6,7,8-tetrahydrofolate + L-serine [RHEA:15481]
  Cofactors: pyridoxal 5'-phosphate
  Location: Cytoplasm
  Evidence for the pathway: by sequence model
